Hemagglutinin-neuraminidase (gene HN, UniProt P10866, HMDBP14327)

Organism: Mumps virus strain RW
EC: 3.2.1.18
Specific function: Attaches the virus to sialic acid-containing cell receptors and thereby initiating infection. Binding of HN protein to the receptor induces a conformational change that allows the F protein to trigger virion/cell membranes fusion (By similarity).Neuraminidase activity ensures the efficient spread of the virus by dissociating the mature virions from the neuraminic acid containing glycoproteins.
Domains: HN (PF00423)

Gene Ontology:
Biological process: viral entry into host cell; virion attachment to host cell
Cellular component: virion membrane; host cell plasma membrane; viral envelope; integral to membrane
Molecular function: host cell surface receptor binding; exo-alpha-(2->8)-sialidase activity; exo-alpha-(2->3)-sialidase activity; exo-alpha-(2->6)-sialidase activity

References:
PMID 3369084